# Slc22a5, solute carrier family 22 (organic cation/carnitine transporter), member 5 (Macaca mulatta)

Lipid-related gene in the LIPID MAPS Proteome Database (LMP012629). Gene ID 29726. UniProt O70594.

Synonyms: CT1; OCTN2; UST2r;
Alternate names: solute carrier family 22 member 5; solute carrier family 22, member 5; high-affinity carnitine transporter; integral membrane transport protein; organic cation/carnitine transporter 2; high-affinity sodium-dependent carnitine cotransporter; solute carrier family 22 (organic cation transporter), member 5;
Map Location: 10q22
Summary: mediates high-affinity sodium-dependent carnitine transport and sodium-independent organic cation transport [RGD, Feb 2006]
Function: Sodium-ion dependent, high affinity carnitine transporter. Involved in the active cellular uptake of carnitine. Transports one sodium ion with one molecule of carnitine. Also transports organic cations such as tetraethylammonium (TEA) without the involvement of sodium. Also relative uptake activity ratio of carnitine to TEA is 11.3.
Similarity: Belongs to the major facilitator (TC 2.A.1) superfamily. Organic cation transporter (TC 2.A.1.19) family
Subcellular Location: Membrane; Multi-pass membrane protein.
Subunit: Interacts with PDZK1
Tissue Specificity: Expressed in the proximal and distal tubules and in the glomeruli in the kidney, in the myocardium, valves, and arterioles in the heart, in the labyrinthine layer of the placenta, and in the cortex, hippocampus, and cerebellum in the brain.
Reactome pathways: Organic cation transport; Organic cation/anion/zwitterion transport; SLC-mediated transmembrane transport; Transmembrane transport of small molecules; Transport of glucose and other sugars, bile salts and organic acids, metal ions and amine compounds
GO function: ATP binding (IEA); antibiotic transporter activity (IMP); carnitine transmembrane transporter activity (IDA); quaternary ammonium group transmembrane transporter activity (IDA); symporter activity (IEA)
GO process: antibiotic transport (IMP); carnitine transmembrane transport (IDA); carnitine transport (IDA); positive regulation of intestinal epithelial structure maintenance (IEA); quaternary ammonium group transport (IDA); quorum sensing involved in interaction with host (IEA); sodium ion transport (IEA); sodium-dependent organic cation transport (IEA)
GO component: apical plasma membrane (IEA); basolateral plasma membrane (IDA); brush border membrane (IEA); extracellular vesicular exosome (IEA); integral component of membrane (NAS)
Domains: General substrate transporter; Major facilitator superfamily domain; Organic cation transport protein; Sugar transporter, conserved site